Oxidative Stress, Redox Signaling, and Autophagy: Cell Death Versus Survival
Oxidative Stress, Redox Signaling, and Autophagy: Cell Death Versus Survival. Juliana Navarro-Yepes, et al. Antioxid Redox Signal. 2014 Jul 1;21(1):66-85. PMC4048575, F1

Signaling machinery involved in macroautophagy. Macroautophagy requires the formation of distinct complexes during four sequential stages: (1) induction and (2) nucleation of the phagophore; (3) elongation and closure of the autophagosomes; and (4) fusion between autophagosomes and lysosomes. See text for details. The mTORC1 complex is regulated by stimulation of the class I PI3K–AKT pathway by growth factors, and via the regulation of RAG and AMPK proteins by amino acid (A.A.) or glucose starvation, respectively. mTORC1 negatively regulates the ULK1 complex, and starvation or growth factor withdrawal inhibits mTORC1, leading to its dissociation and dephosphorylation/activation of ULK1. Other mTOR-dependent or -independent stimuli such as hypoxia, ER stress, proteasome inhibition (proteasome aggregation and ubiquitination), apoptosis, and pathogen infection could lead to the induction autophagy by the activation of diverse signaling pathways. Autophagic cargo include any unwelcomed intracellular content such as long-lived or aggregated proteins/lipids, damaged organelles, and invading microbes. ER, endoplasmic reticulum. To see this illustration in color, the reader is referred to the web version of this article at www.liebertpub.com/ars

Text mining of the figure suggests these Homo sapiens genes: ATG13, ATG101, UVRAG, ATG7, ATG12, ATG10, ATG5, ATG3
